Pathway: dimethylallyl diphosphate biosynthesis
Organism: Trichormus variabilis (strain ATCC 29413 / PCC 7937) (Anabaena variabilis)

Class: Isoprenoid biosynthesis

Sub-pathway: dimethylallyl diphosphate from (2E)-4-hydroxy-3-methylbutenyl diphosphate
Step 1 of 1: 4-hydroxy-3-methylbut-2-enyl diphosphate reductase, gene ispH (Ava_2949), UniProt Q3M8X6, EC 1.17.7.4
  isopentenyl diphosphate + 2 oxidized [2Fe-2S]-[ferredoxin] + H2O = (2E)-4-hydroxy-3-methylbut-2-enyl diphosphate + 2 reduced [2Fe-2S]-[ferredoxin] + 2 H(+) [RHEA:24488]
  dimethylallyl diphosphate + 2 oxidized [2Fe-2S]-[ferredoxin] + H2O = (2E)-4-hydroxy-3-methylbut-2-enyl diphosphate + 2 reduced [2Fe-2S]-[ferredoxin] + 2 H(+) [RHEA:24825]
  Cofactors: [4Fe-4S] cluster
  Function: Catalyzes the conversion of 1-hydroxy-2-methyl-2-(E)-butenyl 4-diphosphate (HMBPP) into a mixture of isopentenyl diphosphate (IPP) and dimethylallyl diphosphate (DMAPP). Acts in the terminal step of the DOXP/MEP pathway for isoprenoid precursor biosynthesis.
  Evidence for the pathway: by sequence model
